Receptor: Gabra1+Gabrb3+Gabrg2
Organism: Mus musculus

Ligands in cell-cell communication lists:
1. Slc32a1+Gad1: listed by CellChatDB v2; GABA-A signalling; non-protein signaling; PMID 34417930, 23038269
2. Slc32a1+Gad2: listed by CellChatDB v2; GABA-A signalling; non-protein signaling; PMID 34417930, 23038269
3. Slc6a1+Gad1: listed by CellChatDB v2; GABA-A signalling; non-protein signaling; PMID 34417930, 23038269
4. Slc6a1+Gad2: listed by CellChatDB v2; GABA-A signalling; non-protein signaling; PMID 34417930, 23038269
5. Slc6a11+Gad1: listed by CellChatDB v2; GABA-A signalling; non-protein signaling; PMID 34417930, 23038269
6. Slc6a11+Gad2: listed by CellChatDB v2; GABA-A signalling; non-protein signaling; PMID 34417930, 23038269
7. Slc6a12+Gad1: listed by CellChatDB v2; GABA-A signalling; non-protein signaling; PMID 34417930, 23038269
8. Slc6a12+Gad2: listed by CellChatDB v2; GABA-A signalling; non-protein signaling; PMID 34417930, 23038269
9. Slc6a13+Gad1: listed by CellChatDB v2; GABA-A signalling; non-protein signaling; PMID 34417930, 23038269
10. Slc6a13+Gad2: listed by CellChatDB v2; GABA-A signalling; non-protein signaling; PMID 34417930, 23038269
11. Slc6a6+Gad1: listed by CellChatDB v2; GABA-A signalling; non-protein signaling; PMID 34417930, 23038269
12. Slc6a6+Gad2: listed by CellChatDB v2; GABA-A signalling; non-protein signaling; PMID 34417930, 23038269
13. Slc6a8+Gad1: listed by CellChatDB v2; GABA-A signalling; non-protein signaling; PMID 34417930, 23038269
14. Slc6a8+Gad2: listed by CellChatDB v2; GABA-A signalling; non-protein signaling; PMID 34417930, 23038269